DAMPs in cell death
DAMP signaling networks: from receptors to diverse pathophysiological functions. Ruochan Chen, et al. J Adv Res. 2026 May;83(NA). PMC13131529, F7

DAMPs in cell death. Cell death, a cornerstone of the cellular lifecycle, broadly encompasses apoptosis, necrosis, necroptosis, pyroptosis, ferroptosis, NETosis, alkaliptosis, and cuproptosis. Here, we provide a concise overview of the distinctive characteristics of these various cell death pathways. Notably, a multitude of DAMPs play pivotal roles in initiating and modulating these diverse forms of cell death. Additionally, DAMPs can be passively released following various forms of cell death triggered by diverse stimuli or injuries and significantly impact the subsequent immune responses and inflammatory cascades

Automatic matches of the figure's words to Homo sapiens gene names (unchecked): HMGB1, TLR4, TNF, RIPK1, MLKL, CRP, AGER, MPO, STAT3, FANCD2
